Organism: Mycolicibacterium gilvum (strain PYR-GCK) (Mycobacterium gilvum (strain PYR-GCK))

Sub-pathway: phosphatidylethanolamine from CDP-diacylglycerol
Step 2 of 2: Phosphatidylserine decarboxylase proenzyme, gene psd (Mflv_0153), UniProt A4T2V6, EC 4.1.1.65
  a 1,2-diacyl-sn-glycero-3-phospho-L-serine + H(+) = a 1,2-diacyl-sn-glycero-3-phosphoethanolamine + CO2 [RHEA:20828]
  Cofactors: pyruvate
  Location: Cell membrane; Peripheral membrane protein
  Function: Catalyzes the formation of phosphatidylethanolamine (PtdEtn) from phosphatidylserine (PtdSer).
  Evidence for the pathway: by sequence model

Pathway: phosphatidylethanolamine biosynthesis (phospholipid metabolism) in Mycolicibacterium gilvum (strain PYR-GCK) (Mycobacterium gilvum (strain PYR-GCK)).
